High glucose downregulates myocardin expression in rat glomerular mesangial cells via the ERK signaling pathway
High glucose downregulates myocardin expression in rat glomerular mesangial cells via the ERK signaling pathway. Ming Li, et al. Oncotarget. 2017 Oct 20;8(50):87390-87400. PMC5675641, F7

Schematic representation showing the high glucose-induced signaling pathway in rat glomerular MCs. High glucose activates the ERK signaling pathway to downregulate the expression of myocardin and downstream SM α-actin.

Candidate Homo sapiens genes, from OCR of the figure and alias matching: MAPK3, MYOCD, SRF, MAPK1
